MNXR109368: phthalyl-amide amidohydrolase

Reaction: phthalate + Amine = a phtalamide + H2O
Not balanced or not checked.
EC numbers: 3.5.1.79 (phthalyl amidase)

The same reaction in each source database:
- KEGG R05167 (phthalyl-amide amidohydrolase): Phthalylamide + H2O <=> Phthalate + Amine
